Ligand: ASP8477
Type: synthetic organic

Targets:
Fatty acid amide hydrolase [FAAH] (inhibitor, inhibition, selective; pIC50 8.4; human; PMID 29017758)
Fatty acid amide hydrolase-2 [FAAH2] (inhibitor, inhibition, selective; pIC50 7.2; human; PMID 29017758)